Heptachlor
Gallus gallus, Comparative Toxicogenomics Database, MeSH D006533

Heptachlor results in increased activity of protein:
- ALAS1 (PMID 9879810)

Heptachlor results in decreased activity of protein:
- FECH (PMID 9879810)

Interactions in context:
- Cycloheximide inhibits the reaction [Heptachlor results in increased activity of ALAS1 protein] (PMID 9879810)
- Dactinomycin inhibits the reaction [Heptachlor results in increased activity of ALAS1 protein] (PMID 9879810)
- Hemin inhibits the reaction [Heptachlor results in increased activity of ALAS1 protein] (PMID 9879810)
